Organic zwitterions/cation transporters (OCTN)
Class: transporter

Members:
- Organic cation/carnitine transporter 1: SLC22A4 (solute carrier family 22 member 4)
- Organic cation/carnitine transporter 2: SLC22A5 (solute carrier family 22 member 5)
- Carnitine transporter 2: SLC22A16 (solute carrier family 22 member 16)